Compound: 3-Hydroxy-1-methylestra-1,3,5(10)-trien-17-one
KEGG compound C15323
Also called: 1-Methylestrone

[Properties]
* Formula: C19H24O2
* Exact mass: 284.1776
* Mol weight: 284.3927

[Cross-references]
* PubChem: 17396320
* ChEBI: 79825
* NIKKAJI: J109.868C
